# Focal adhesion; Jak-STAT signaling pathway
Organism: Homo sapiens
Source: CPAD, pathway category

Members (2):
- ITGB1, MDK